The Outer Membrane Auxiliary (OMA) Protein Family (TC 1.B.18)
============================================================

Transporter Classification Database family. Class 1: Channels/Pores; subclass 1.B: β-Barrel Porins. Superfamily: Outer Membrane Pore-forming Protein I (OMPP-I) Superfamily. 15 transport systems.

1.B.18.1.1  OMA protein component of a PST-type exopolysaccharide export system (outer membrane porin constituent)Gram-negative bacteria ExoF of Rhizobium meliloti
  Substrates: exopolysaccharide
  Protein: exoF (Q02728) - Exopolysaccharide production protein ExoF - Rhizobium meliloti (strain 1021) (Ensifer meliloti) (Sinorhizobium meliloti) - Periplasm
  PMIDs: 8439670, 11481431
  Pfam: PF02563, PF10531

1.B.18.1.2  OMA protein component of an ABC-type group 2 capsular polysaccharide (polysialic acid) export system (outer membrane porin constituent)Gram-negative bacteria KpsD of E. coli
  Substrates: [8)-alpha-Neu5Ac-(2->]n
  Protein: kpsD (Q03961) - Polysialic acid transport protein KpsD - Escherichia coli - 1 TMS - Periplasm
  PMIDs: 8021185
  Pfam: PF02563

1.B.18.2.1  OMA protein component of an ABC-type Vi polysaccharide antigen export system, VexA (functions with VexBCD, 3.A.1.101.2) (Hashimoto et al., 1993)Gram-negative bacteria VexA of Salmonella typhi (Q04976)
  Substrates: polysaccharide
  Protein: vexA (Q04976) - Vi polysaccharide export protein VexA/TviF - Salmonella typhi - 1 TMS - Cell outer membrane / Multi-pass membrane protein
  PMIDs: 8331073, 8248629, 11677608, 12644504
  Pfam: PF02563

1.B.18.2.2  OMA component of exopolysaccharide exporter, PssN (outer membrane lipoprotein, oriented toward the periplasm; predominantly of β-structure, but with some α-structure) (Marczak et al., 2006).Gram-negative bacteriaPssN of Rhizobium leguminosarum (Q27SU9)
  Substrates: exopolysaccharide
  Protein: Q27SU9 - PssN - Rhizobium leguminosarum bv. trifolii - Membrane / Multi-pass membrane protein
  PMIDs: 11697141, 12670974, 16044265, 9141701, 17014983
  Pfam: PF02563, PF10531

1.B.18.2.3  Capsular polysialate exporter component, CtrA. OMA of 3.A.1.101.3 (functions with 3.A.1.101.3 (ABC) and 8.B.4.2.1 (MPA2)) (Larue et al., 2011)
  Example: CtrA of Neisseria meningitidis (Q547A8) [Proteobacteria]
  Protein: Q547A8 - Capsular transport protein - Neisseria meningitidis - 1 TMS
  PMIDs: 12613746, 18388994, 20962143
  Pfam: PF02563

1.B.18.2.4  The OMA capsular polysaccharide exporter of 394 aas, BexD (Kroll et al. 1990).
  Example: BexD of Haemophilus influenzae [Proteobacteria]
  Substrates: [3)-beta-D-galactopyranuronosyl-(1->3)-2-acetamido-4-amino-2,4,6-trideoxy-alpha-D-glucopyranosyl-(1->4)-beta-D-galactopyranurosyl-(1->]n
  Protein: bexD (P22236) - Capsule polysaccharide export protein BexD - Haemophilus influenzae - Cell outer membrane / Multi-pass membrane protein

1.B.18.3.1  OMA component of the group 1 K30 capsular polysaccharide, colanic acid, export system, Wza (Reid and Whitfield, 2005) (outer membrane porin constituent). The 3-d structure of the Wza/Wzc complex has been solved by Collins et al. (2007). It spans the periplasm, comprising a central constituent for complex formation. The x-ray structure shows an integral outer membrane transmembrane α-helical barrel with a large central cavity, similar to the secretin protein, PilQ (1.B.22.2.1) (Collins and Derrick, 2007). Wza is an octameric α-helical outer membrane channel that directly exports nascent capsular polysaccharide chains through the Wza portal (Nickerson et al. 2014). Peptides based on the C-terminal D4 domain of Wza form transmembrane, ion conducting α-helical barrels. The helix barrel contains eight D4 peptides arranged in parallel (Mahendran et al. 2017).
  Example: Wza of E. coli (P0A930) [Proteobacteria]
  Substrates: colanic acid
  Protein: wza (P0A930) - Putative polysaccharide export protein Wza - Escherichia coli (strain K12) - 1 TMS - Cell outer membrane / Multi-pass membrane protein
  PMIDs: 9278503, 16738553, 8763957, 8759852
  Pfam: PF02563, PF10531

1.B.18.3.2  The OMA protein component of a PST-type exopolysaccharide exporter (EpsE; TC# 2.A.66.2.11) (Huang and Schell, 1995)
  Example: EpsA of Ralstonia solanacearum (Q45407) [Proteobacteria]
  Substrates: exopolysaccharide
  Protein: epsA (Q45407) - EPS I polysaccharide export outer membrane protein EpsA - Ralstonia solanacearum (Pseudomonas solanacearum) - 1 TMS - Cell outer membrane / Multi-pass membrane protein
  PMIDs: 7476194
  Pfam: PF02563, PF10531

1.B.18.3.3  The Wza protein, an OMA homologue. May functions with an α-glycosyl transferase, RemC (A5FNG2) which shows limited sequence similarity to the cytoplasmic domain of 2.A.38.4.5, and the Wzc tyrosine protein kinase (8.A.3.3.4) (Shrivastava et al. 2012).
  Example: Wza of Flavobactrerium johnsoniae [Bacteroidetes]
  Substrates: glycosyl group
  Protein: FJOH_RS01905 (A5FN23) - Wza - Flavobacterium johnsoniae (strain ATCC 17061 / DSM 2064 / UW101) - 2 TMS

1.B.18.3.4  Outer membrane polysaccharide-specific porin, Wza of 348 aas.
  Example: Wza of Parachlamydia acanthamoebae [Chlamydiae]
  Substrates: polysaccharide
  Protein: F8KVN6 - Putative polysaccharide export protein wza - Parachlamydia acanthamoebae (strain UV7)

1.B.18.3.5  Polysaccharide transmembrane transporter of 741 aas.
  Example: PS exporter of Oscillatoria acuminata [Cyanobacteria]
  Substrates: polysaccharide
  Protein: K9TEU5 - Periplasmic protein involved in polysaccharide export - Oscillatoria acuminata PCC 6304 - 1 TMS

1.B.18.3.6  Polysaccharide exporter of 680 aas
  Example: PS exporter of Rhodopirellula sallentina [Planctomycetes]
  Substrates: polysaccharide
  Protein: M5U4M9 - Polysaccharide biosynthesis/export protein - Rhodopirellula sallentina SM41 - 1 TMS

1.B.18.3.7  The outer membrane exo-polysaccharide (xanthan) exporter, GumB of 286 aas (Bianco et al. 2014).
  Example: GumB of Xanthomonas campestris [Proteobacteria]
  Substrates: exopolysaccharide
  Protein: B0RRH7 - GumB protein - Xanthomonas campestris pv. campestris (strain B100)

1.B.18.3.8  Outer membrane auxillary lipoprotein of 698 aas and 1 N-terminal TMS, GlfD or YmcA. Probably involved in capsular polysaccharide export (Peleg et al. 2005; Cuthbertson et al. 2009; Nadler et al. 2012).
  Example: GlfD of E. coli
  Substrates: [3)-beta-D-galactopyranuronosyl-(1->3)-2-acetamido-4-amino-2,4,6-trideoxy-alpha-D-glucopyranosyl-(1->4)-beta-D-galactopyranurosyl-(1->]n
  Protein: gfcE (P0A932) - Putative polysaccharide export protein GfcE - Escherichia coli (strain K12) - 1 TMS - Cell outer membrane / Multi-pass membrane protein

1.B.18.3.9  Outer membrane polysaccharide biosynthesis/export protein, Opx, EpsY or MXAN_7417 of 219 aas and 1 N-terminal TMS. The gene encoding this protein is adjacent to EpsZ (MXAN_7415; TC# 9.B.18.1.6), an exopolysaccharide biosynthetic protein, and Wzx (MXAN_7416; TC# 2.A.66.12.12), a polysaccharide cytoplasmic membrane flippase (Pérez-Burgos et al. 2020).
  Example: Opx of Myxococcus xanthus
  Substrates: exopolysaccharide
  Protein: Q1CVQ0 - Polysaccharide biosynthesis/export protein - Myxococcus xanthus (strain DK1622)